Paraquat (part 2 of 11)
Mus musculus, Comparative Toxicogenomics Database, MeSH D010269

- ARL6IP5 protein affects the reaction [Paraquat affects the expression of TH protein] (PMID 28428137)
- ARL6IP5 protein affects the reaction [Paraquat affects the phosphorylation of MAPK1 protein] (PMID 28428137)
- ARL6IP5 protein affects the reaction [Paraquat affects the phosphorylation of MAPK3 protein] (PMID 28428137)
- ARL6IP5 protein affects the susceptibility to Paraquat (PMID 28428137)
- [Maneb co-treated with Paraquat] results in increased expression of ARNT2 mRNA (PMID 23017109)
- [Maneb co-treated with Paraquat] results in decreased expression of ARX mRNA (PMID 36117858)
- [Maneb co-treated with Paraquat] results in decreased expression of ASAH2 mRNA (PMID 36117858)
- [Maneb co-treated with Paraquat] results in increased expression of ASCC1 mRNA (PMID 36117858)
- [SNCA protein co-treated with Maneb co-treated with Paraquat] results in decreased expression of ASCL1 mRNA (PMID 23017109)
- [Maneb co-treated with Paraquat] results in increased expression of ASPN mRNA (PMID 36117858)
- [Maneb co-treated with Paraquat] results in decreased expression of ATAD2 mRNA (PMID 36117858)
- [Maneb co-treated with Paraquat] results in decreased expression of ATF3 mRNA (PMID 36117858)
- Maneb promotes the reaction [Paraquat results in increased expression of ATG12 protein] (PMID 22292029)
- [Paraquat co-treated with Chlorpyrifos] results in increased expression of ATG12 protein (PMID 26884967)
- Paraquat results in increased expression of [ATG5 protein binds to ATG12 protein] (PMID 22982048)
- [Maneb co-treated with Paraquat] results in decreased expression of ATG16L2 mRNA (PMID 36117858)
- Acetylcysteine inhibits the reaction [Paraquat results in decreased expression of ATG4C mRNA] (PMID 34425375)
- ATG5 protein affects the reaction [Paraquat results in increased expression of LAMP1 protein] (PMID 22982048)
- ATG5 protein affects the susceptibility to Paraquat (PMID 22982048)
- [ATG5 protein affects the susceptibility to Paraquat] which affects the abundance of Lipofuscin (PMID 22982048)
- TLR4 protein affects the reaction [Paraquat results in increased expression of ATG5 protein] (PMID 27246695)
- ATG7 protein affects the reaction [Paraquat results in decreased expression of LMNB1 protein] (PMID 28012437)
- ATG7 protein affects the reaction [Paraquat results in increased expression of CDKN1A protein] (PMID 28012437)
- ATG7 protein affects the reaction [Paraquat results in increased expression of H2AX protein] (PMID 28012437)
- ATG7 protein affects the reaction [Paraquat results in increased expression of TRP53 mRNA] (PMID 28012437)
- ATG7 protein affects the susceptibility to Paraquat (PMID 28012437)
- [ATG7 protein affects the susceptibility to Paraquat] which affects the expression of ATM mRNA (PMID 28012437)
- [ATG7 protein affects the susceptibility to Paraquat] which affects the expression of BACH1 mRNA (PMID 28012437)
- [ATG7 protein affects the susceptibility to Paraquat] which affects the expression of BARD1 mRNA (PMID 28012437)
- [ATG7 protein affects the susceptibility to Paraquat] which affects the expression of BLM mRNA (PMID 28012437)
- [ATG7 protein affects the susceptibility to Paraquat] which affects the expression of BRCA1 mRNA (PMID 28012437)
- [ATG7 protein affects the susceptibility to Paraquat] which affects the expression of BUB1B mRNA (PMID 28012437)
- [ATG7 protein affects the susceptibility to Paraquat] which affects the expression of BUB1 mRNA (PMID 28012437)
- [ATG7 protein affects the susceptibility to Paraquat] which affects the expression of CCNA2 mRNA (PMID 28012437)
- [ATG7 protein affects the susceptibility to Paraquat] which affects the expression of CCNB1 mRNA (PMID 28012437)
- [ATG7 protein affects the susceptibility to Paraquat] which affects the expression of CCNB2 mRNA (PMID 28012437)
- [ATG7 protein affects the susceptibility to Paraquat] which affects the expression of CCNE1 mRNA (PMID 28012437)
- [ATG7 protein affects the susceptibility to Paraquat] which affects the expression of CCNE2 mRNA (PMID 28012437)
- [ATG7 protein affects the susceptibility to Paraquat] which affects the expression of CDC20 mRNA (PMID 28012437)
- [ATG7 protein affects the susceptibility to Paraquat] which affects the expression of CDC25C mRNA (PMID 28012437)
- [ATG7 protein affects the susceptibility to Paraquat] which affects the expression of CDK1 mRNA (PMID 28012437)
- [ATG7 protein affects the susceptibility to Paraquat] which affects the expression of CDK2 mRNA (PMID 28012437)
- [ATG7 protein affects the susceptibility to Paraquat] which affects the expression of CDKN1A mRNA (PMID 28012437)
- [ATG7 protein affects the susceptibility to Paraquat] which affects the expression of CHEK1 mRNA (PMID 28012437)
- [ATG7 protein affects the susceptibility to Paraquat] which affects the expression of FANCA mRNA (PMID 28012437)
- [ATG7 protein affects the susceptibility to Paraquat] which affects the expression of FANCB mRNA (PMID 28012437)
- [ATG7 protein affects the susceptibility to Paraquat] which affects the expression of FANCD2 mRNA (PMID 28012437)
- [ATG7 protein affects the susceptibility to Paraquat] which affects the expression of KIF11 mRNA (PMID 28012437)
- [ATG7 protein affects the susceptibility to Paraquat] which affects the expression of KIF14 mRNA (PMID 28012437)
- [ATG7 protein affects the susceptibility to Paraquat] which affects the expression of KIF23 mRNA (PMID 28012437)
- [ATG7 protein affects the susceptibility to Paraquat] which affects the expression of NBN mRNA (PMID 28012437)
- [ATG7 protein affects the susceptibility to Paraquat] which affects the expression of PLK1 mRNA (PMID 28012437)
- [ATG7 protein affects the susceptibility to Paraquat] which affects the expression of PLK4 mRNA (PMID 28012437)
- [ATG7 protein affects the susceptibility to Paraquat] which affects the expression of PRC1 mRNA (PMID 28012437)
- [ATG7 protein affects the susceptibility to Paraquat] which affects the expression of SMC1A mRNA (PMID 28012437)
- [ATG7 protein affects the susceptibility to Paraquat] which affects the expression of STAT1 mRNA (PMID 28012437)
- [ATG7 protein affects the susceptibility to Paraquat] which affects the expression of TRP53 protein (PMID 28012437)
- Paraquat affects the reaction [ATG7 protein affects the expression of CDK1 mRNA] (PMID 28012437)
- Paraquat affects the reaction [ATG7 protein affects the expression of CDK1 protein] (PMID 28012437)
- Paraquat affects the reaction [ATG7 protein affects the expression of LMNB1 mRNA] (PMID 28012437)
- TLR4 protein affects the reaction [Paraquat results in increased expression of ATG7 protein] (PMID 27246695)
- IGF1 gene mutant form inhibits the reaction [Paraquat results in increased expression of ATP2A2 protein] (PMID 17979500)
- [Maneb co-treated with Paraquat] results in decreased expression of ATP5F1A protein (PMID 23562983)
- Minocycline inhibits the reaction [[Maneb co-treated with Paraquat] results in decreased expression of ATP5F1A protein] (PMID 23562983)
- tetrakis(N-methyl-4-pyridiniumyl)porphine manganese(III) complex inhibits the reaction [[Maneb co-treated with Paraquat] results in decreased expression of ATP5F1A protein] (PMID 23562983)
- [Paraquat co-treated with Maneb] results in decreased expression of ATP5MC1 mRNA (PMID 18386188)
- [Paraquat co-treated with Maneb] results in decreased expression of ATP6V0B mRNA (PMID 18386188)
- [Paraquat co-treated with Maneb] results in decreased expression of ATP6V0C mRNA (PMID 18386188)
- [Maneb co-treated with Paraquat] results in decreased expression of ATP6V1C1 mRNA (PMID 23963992)
- Melatonin inhibits the reaction [[Maneb co-treated with Paraquat] results in decreased expression of ATP6V1C1 mRNA] (PMID 23963992)
- Silymarin inhibits the reaction [[Maneb co-treated with Paraquat] results in decreased expression of ATP6V1C1 mRNA] (PMID 23963992)
- [Paraquat co-treated with Maneb] affects the expression of ATP8A2 mRNA (PMID 22563483)
- [Maneb co-treated with Paraquat] results in increased expression of ATXN1 mRNA (PMID 36117858)
- [Maneb co-treated with Paraquat] results in decreased expression of AVEN mRNA (PMID 36117858)
- [Maneb co-treated with Paraquat] results in decreased expression of B3GALT1 mRNA (PMID 36117858)
- [Maneb co-treated with Paraquat] results in decreased expression of B3GALT2 mRNA (PMID 36117858)
- [Maneb co-treated with Paraquat] results in decreased expression of B3GAT2 mRNA (PMID 36117858)
- [Maneb co-treated with Paraquat] results in decreased expression of B4GALT5 mRNA (PMID 36117858)
- TLR4 gene mutant form inhibits the reaction [Paraquat results in increased expression of BAD protein] (PMID 27442881)
- [Maneb co-treated with Paraquat] results in decreased expression of BAHCC1 mRNA (PMID 36117858)
- BAK1 protein affects the susceptibility to Paraquat (PMID 33900547)
- [Maneb co-treated with Paraquat] results in increased expression of BAK1 mRNA (PMID 23963992)
- Melatonin inhibits the reaction [[Maneb co-treated with Paraquat] results in increased expression of BAK1 mRNA] (PMID 23963992)
- Silymarin inhibits the reaction [[Maneb co-treated with Paraquat] results in increased expression of BAK1 mRNA] (PMID 23963992)
- Acetylcysteine inhibits the reaction [Paraquat results in increased expression of BAX protein] (PMID 31368586)
- GPX1 protein affects the reaction [Paraquat affects the expression of BAX mRNA] (PMID 12654481)
- Lithium Chloride inhibits the reaction [Paraquat results in increased expression of BAX protein] (PMID 30171970)
- [Maneb co-treated with Paraquat] results in increased expression of BAX mRNA (PMID 23963992)
- Melatonin inhibits the reaction [[Maneb co-treated with Paraquat] results in increased expression of BAX mRNA] (PMID 23963992)
- Melatonin inhibits the reaction [[Paraquat co-treated with Maneb] results in increased expression of BAX protein] (PMID 20964710)
- [Paraquat co-treated with Maneb] results in increased expression of BAX protein (PMID 20964710)
- Silymarin inhibits the reaction [[Maneb co-treated with Paraquat] results in increased expression of BAX mRNA] (PMID 23963992)
- Silymarin inhibits the reaction [[Paraquat co-treated with Maneb] results in increased expression of BAX protein] (PMID 20964710)
- Silymarin inhibits the reaction [Paraquat results in increased expression of BAX protein] (PMID 29054699)
- T0901317 inhibits the reaction [Paraquat results in increased expression of BAX protein] (PMID 28480221)
- [Maneb co-treated with Paraquat] results in increased expression of BCAS3 mRNA (PMID 36117858)
- [Maneb co-treated with Paraquat] results in decreased expression of BCAT1 mRNA (PMID 36117858)
- [Maneb co-treated with Paraquat] results in decreased expression of BCKDHB mRNA (PMID 36117858)
- [Maneb co-treated with Paraquat] results in decreased expression of BCL11A mRNA (PMID 36117858)
- Acetylcysteine inhibits the reaction [Paraquat results in decreased expression of BCL2 protein] (PMID 31368586)
- [crocin co-treated with Paraquat] results in decreased expression of BCL2 mRNA (PMID 31911963)
- GPX1 protein affects the reaction [Paraquat affects the expression of BCL2 mRNA] (PMID 12654481)
- Lithium Chloride inhibits the reaction [Paraquat results in decreased expression of BCL2 protein] (PMID 30171970)
- [Maneb co-treated with Paraquat] results in decreased expression of BCL2 mRNA (PMID 23963992, 36117858)
- Melatonin inhibits the reaction [[Maneb co-treated with Paraquat] results in decreased expression of BCL2 mRNA] (PMID 23963992)
- Paraquat inhibits the reaction [PER2 protein mutant form results in increased expression of BCL2 mRNA] (PMID 25628599)
- [PER2 protein mutant form results in decreased susceptibility to Paraquat] inhibits the reaction [Paraquat results in decreased expression of BCL2 mRNA] (PMID 25628599)
- Silymarin inhibits the reaction [[Maneb co-treated with Paraquat] results in decreased expression of BCL2 mRNA] (PMID 23963992)
- Silymarin inhibits the reaction [Paraquat results in decreased expression of BCL2 protein] (PMID 29054699)
- T0901317 inhibits the reaction [Paraquat results in decreased expression of BCL2 protein] (PMID 28480221)
- GPX1 protein affects the reaction [Paraquat results in increased expression of BCL2L1 protein] (PMID 12654481)
- FOXO3 mutant form inhibits the reaction [Paraquat results in increased expression of BCL2L11 mRNA] (PMID 23620592)
- GPX1 protein affects the reaction [Paraquat affects the expression of BCL2L2 mRNA] (PMID 12654481)
- LRRK2 protein mutant form promotes the reaction [Paraquat results in decreased expression of BDNF protein] (PMID 31174552)
- [Maneb co-treated with Paraquat] results in decreased expression of BDNF mRNA (PMID 23017109, 36117858)
- MIR193A mRNA affects the reaction [Paraquat affects the expression of BECN1 protein] (PMID 30744607)
- [Paraquat co-treated with Chlorpyrifos] results in increased expression of BECN1 protein (PMID 26884967)
- [Paraquat co-treated with Maneb] results in increased expression of BECN1 protein (PMID 26884967)
- [ST2825 co-treated with Paraquat] results in increased expression of BECN1 protein (PMID 34811946)
- tetramethylpyrazine affects the reaction [Paraquat affects the expression of BECN1 protein] (PMID 30744607)
- tetramethylpyrazine inhibits the reaction [Paraquat results in decreased expression of BECN1 mRNA] (PMID 30744607)
- [Maneb co-treated with Paraquat] results in decreased expression of BEND7 mRNA (PMID 36117858)
- [Maneb co-treated with Paraquat] results in decreased expression of BEX1 mRNA (PMID 36117858)
- [Maneb co-treated with Paraquat] results in decreased expression of BICD1 mRNA (PMID 36117858)
- [Paraquat co-treated with Maneb] affects the expression of BICD1 mRNA (PMID 22563483)
- [Maneb co-treated with Paraquat] results in decreased expression of BICRAL mRNA (PMID 36117858)
- [SNCA protein co-treated with Maneb co-treated with Paraquat] results in decreased expression of BMP2 mRNA (PMID 23017109)
- [LRRK2 protein mutant form co-treated with Maneb co-treated with Paraquat] results in decreased expression of BMP4 mRNA (PMID 23017109)
- [SNCA protein co-treated with Maneb co-treated with Paraquat] results in decreased expression of BMP4 mRNA (PMID 23017109)
- [BNIP3 protein co-treated with PINK1 protein] affects the reaction [Melatonin inhibits the reaction [Paraquat results in increased secretion of IL1B protein]] (PMID 37028639)
- [BNIP3 protein co-treated with PINK1 protein] affects the reaction [Melatonin inhibits the reaction [Paraquat results in increased secretion of TNF protein]] (PMID 37028639)
- Melatonin promotes the reaction [Paraquat results in increased expression of BNIP3 protein] (PMID 37028639)
- [Maneb co-treated with Paraquat] results in decreased expression of BRAF mRNA (PMID 36117858)
- [Paraquat co-treated with Maneb] results in increased expression of BRF1 mRNA (PMID 18386188)
- [Maneb co-treated with Paraquat] results in decreased expression of BRSK2 mRNA (PMID 36117858)
- [Maneb co-treated with Paraquat] results in decreased expression of BTBD3 mRNA (PMID 36117858)
- [Maneb co-treated with Paraquat] results in increased expression of BTBD3 mRNA (PMID 36117858)
- [Maneb co-treated with Paraquat] results in decreased expression of C1QTNF4 mRNA (PMID 36117858)
- [Maneb co-treated with Paraquat] results in decreased expression of C2CD5 mRNA (PMID 36117858)
- [Maneb co-treated with Paraquat] results in decreased expression of CACNA1C mRNA (PMID 36117858)
- [Paraquat co-treated with Maneb] affects the expression of CACNA1E mRNA (PMID 22563483)
- [Maneb co-treated with Paraquat] results in decreased expression of CACNB2 mRNA (PMID 36117858)
- [Maneb co-treated with Paraquat] results in decreased expression of CACNG4 mRNA (PMID 36117858)
- [Paraquat co-treated with Maneb] results in increased expression of CACYBP mRNA (PMID 18386188)
- [Maneb co-treated with Paraquat] results in decreased expression of CADPS2 mRNA (PMID 36117858)
- [Maneb co-treated with Paraquat] results in decreased expression of CALB2 mRNA (PMID 36117858)
- [Maneb co-treated with Paraquat] results in increased expression of CALM1 mRNA (PMID 23963992)
- Melatonin inhibits the reaction [[Maneb co-treated with Paraquat] results in increased expression of CALM1 mRNA] (PMID 23963992)
- Silymarin inhibits the reaction [[Maneb co-treated with Paraquat] results in increased expression of CALM1 mRNA] (PMID 23963992)
- [Paraquat co-treated with Maneb] results in increased expression of CALM2 mRNA (PMID 18386188)
- [Maneb co-treated with Paraquat] results in decreased expression of CALN1 mRNA (PMID 36117858)
- [Maneb co-treated with Paraquat] results in decreased expression of CAMK4 mRNA (PMID 36117858)
- [Maneb co-treated with Paraquat] results in increased expression of CAMK4 mRNA (PMID 36117858)
- [Paraquat co-treated with Maneb] affects the expression of CAMP mRNA (PMID 22563483)
- [Paraquat co-treated with Maneb] affects the expression of CAPN11 mRNA (PMID 22563483)
- [Maneb co-treated with Paraquat] results in increased expression of CAPN15 mRNA (PMID 36117858)
- [Maneb co-treated with Paraquat] results in decreased expression of CAR14 mRNA (PMID 36117858)
- [Maneb co-treated with Paraquat] results in decreased expression of CAR7 mRNA (PMID 36117858)
- [Maneb co-treated with Paraquat] results in decreased expression of CARMIL3 mRNA (PMID 36117858)
- Glyburide inhibits the reaction [[Maneb co-treated with Paraquat] results in increased cleavage of CASP1 protein] (PMID 34052309)
- Glyburide inhibits the reaction [[Paraquat co-treated with Maneb] results in increased cleavage of CASP1 protein] (PMID 32375810)
- ITGAM protein affects the reaction [[Paraquat co-treated with Maneb] results in increased cleavage of CASP1 protein] (PMID 32375810)
- [Maneb co-treated with Paraquat] results in increased cleavage of CASP1 protein (PMID 34052309)
- [Maneb co-treated with Paraquat] results in increased expression of CASP1 mRNA (PMID 23963992)
- Melatonin inhibits the reaction [[Maneb co-treated with Paraquat] results in increased expression of CASP1 mRNA] (PMID 23963992)
- mitoquinone inhibits the reaction [Paraquat results in increased cleavage of CASP1 protein] (PMID 38237652)
- [Paraquat co-treated with Maneb] results in increased cleavage of CASP1 protein (PMID 32375810)
- Silymarin inhibits the reaction [[Maneb co-treated with Paraquat] results in increased expression of CASP1 mRNA] (PMID 23963992)
- Silymarin inhibits the reaction [Paraquat results in increased expression of CASP1 protein] (PMID 29054699)
- Silymarin inhibits the reaction [Paraquat results in increased expression of CASP1 protein modified form] (PMID 29054699)
- crocin inhibits the reaction [Paraquat results in increased expression of CASP3 mRNA] (PMID 31911963)
- GPX1 protein affects the reaction [Paraquat results in increased activity of CASP3 protein] (PMID 12654481)
- GPX1 protein affects the reaction [Paraquat results in increased expression of CASP3 protein] (PMID 12654481)
- PARK7 protein affects the reaction [Paraquat results in increased cleavage of CASP3 protein] (PMID 21300143)
- Silymarin inhibits the reaction [Paraquat results in increased expression of CASP3 protein modified form] (PMID 29054699)
- SIRT6 protein affects the reaction [Paraquat results in increased cleavage of CASP3 protein] (PMID 36356655)
- ST2825 inhibits the reaction [Paraquat results in decreased activity of CASP3 protein] (PMID 34811946)
- [Maneb co-treated with Paraquat] results in increased expression of CASP9 mRNA (PMID 23963992)
- Melatonin inhibits the reaction [[Maneb co-treated with Paraquat] results in increased expression of CASP9 mRNA] (PMID 23963992)
- Melatonin inhibits the reaction [[Paraquat co-treated with Maneb] results in increased expression of CASP9 protein] (PMID 20964710)
- [Paraquat co-treated with Maneb] results in increased expression of CASP9 protein (PMID 20964710)
- Silymarin inhibits the reaction [[Maneb co-treated with Paraquat] results in increased expression of CASP9 mRNA] (PMID 23963992)
- Silymarin inhibits the reaction [[Paraquat co-treated with Maneb] results in increased expression of CASP9 protein] (PMID 20964710)
- [Maneb co-treated with Paraquat] results in increased expression of CASQ2 mRNA (PMID 36117858)
- CAT protein results in decreased susceptibility to Paraquat (PMID 10699569, 15190189)
- Curcumin inhibits the reaction [Paraquat results in decreased activity of CAT protein] (PMID 25461551)
- Dexamethasone inhibits the reaction [Paraquat results in increased activity of CAT protein] (PMID 21801858)
- Hydroxylamine inhibits the reaction [CAT protein results in decreased susceptibility to Paraquat] (PMID 10699569)
- NFKB1 protein mutant form inhibits the reaction [Paraquat results in increased expression of CAT mRNA] (PMID 11728812)
- NFKBIA protein mutant form inhibits the reaction [Paraquat results in increased expression of CAT mRNA] (PMID 11728812)
- Oleanolic Acid inhibits the reaction [Paraquat results in increased activity of CAT protein] (PMID 21801858)
- pirfenidone inhibits the reaction [Paraquat results in increased activity of CAT protein] (PMID 29273418)
- [Resveratrol co-treated with Tetracyclines] inhibits the reaction [Paraquat results in decreased activity of CAT protein] (PMID 28090784)
- Resveratrol inhibits the reaction [Paraquat results in decreased activity of CAT protein] (PMID 26708779, 28090784)
- SIRT1 protein affects the reaction [Paraquat affects the activity of CAT protein] (PMID 26935021)
- ST2825 inhibits the reaction [Paraquat results in decreased activity of CAT protein] (PMID 34811946)
- T0901317 inhibits the reaction [Paraquat results in decreased activity of CAT protein] (PMID 28480221)
- Tetracyclines inhibits the reaction [Paraquat results in decreased activity of CAT protein] (PMID 28090784)
- [Maneb co-treated with Paraquat] results in decreased expression of CCDC148 mRNA (PMID 36117858)
- [Maneb co-treated with Paraquat] results in decreased expression of CCDC6 mRNA (PMID 36117858)
- [Paraquat co-treated with Maneb] affects the expression of CCDC88A mRNA (PMID 22563483)
- [Maneb co-treated with Paraquat] results in decreased expression of CCDC88C mRNA (PMID 36117858)
- [Maneb co-treated with Paraquat] results in decreased expression of CCDC92 mRNA (PMID 36117858)
- [Maneb co-treated with Paraquat] results in decreased expression of CCK mRNA (PMID 36117858)
- [Paraquat co-treated with Maneb] affects the expression of CCL19 mRNA (PMID 22563483)
- PTPN6 protein inhibits the reaction [Paraquat results in increased expression of CCL20 protein] (PMID 18441283)
- [Paraquat co-treated with Maneb] affects the expression of CCL21 mRNA (PMID 22563483)
- [Paraquat co-treated with Maneb] affects the expression of CCL21A mRNA (PMID 22563483)
- [Paraquat co-treated with Maneb] affects the expression of CCL21D mRNA (PMID 22563483)
- Acetylcysteine inhibits the reaction [Paraquat results in increased expression of CCL3 mRNA] (PMID 21765237)
- Dapsone inhibits the reaction [Paraquat results in increased expression of CCL3 mRNA] (PMID 21765237)
- plant extract, Puerariae Radix inhibits the reaction [Paraquat results in increased expression of CCN2 mRNA] (PMID 26758514)
- plant extract, Puerariae Radix inhibits the reaction [Paraquat results in increased expression of CCN2 protein] (PMID 26758514)
- tetramethylpyrazine inhibits the reaction [Paraquat results in increased expression of CCN2 protein] (PMID 30744607)
- [Maneb co-treated with Paraquat] results in decreased expression of CCP110 mRNA (PMID 36117858)
- CCS gene mutant form results in increased susceptibility to Paraquat (PMID 10694572)
- [Maneb co-treated with Paraquat] results in increased expression of CD24A mRNA (PMID 36117858)
- [MTHFR gene polymorphism affects the susceptibility to Paraquat] which results in increased expression of CD68 protein (PMID 30726997)
- [Paraquat co-treated with Maneb] results in increased expression of CD68 mRNA (PMID 32169474)
- Poloxamer inhibits the reaction [[Paraquat co-treated with Maneb] results in increased expression of CD68 mRNA] (PMID 32169474)
- [Maneb co-treated with Paraquat] results in increased expression of CDCA7 mRNA (PMID 36117858)
- MKLN1 mRNA alternative form affects the reaction [Paraquat results in decreased expression of CDH1 protein] (PMID 38460002)
- [Maneb co-treated with Paraquat] results in decreased expression of CDH7 mRNA (PMID 36117858)
- [Paraquat co-treated with Maneb] affects the expression of CDHR4 mRNA (PMID 22563483)
- [Paraquat co-treated with Maneb] results in decreased expression of CDIPT mRNA (PMID 18386188)
- [Maneb co-treated with Paraquat] results in decreased expression of CDK2 mRNA (PMID 23963992)
- Melatonin inhibits the reaction [[Maneb co-treated with Paraquat] results in decreased expression of CDK2 mRNA] (PMID 23963992)
- Silymarin inhibits the reaction [[Maneb co-treated with Paraquat] results in decreased expression of CDK2 mRNA] (PMID 23963992)
- [LRRK2 protein mutant form co-treated with Maneb co-treated with Paraquat] results in decreased expression of CDK5R1 mRNA (PMID 23017109)
- [LRRK2 protein mutant form co-treated with Maneb co-treated with Paraquat] results in decreased expression of CDK5RAP1 mRNA (PMID 23017109)
- LRRK2 protein mutant form inhibits the reaction [[Maneb co-treated with Paraquat] results in increased expression of CDK5RAP2 mRNA] (PMID 23017109)
- [Maneb co-treated with Paraquat] results in increased expression of CDK5RAP2 mRNA (PMID 23017109)
- SNCA protein inhibits the reaction [[Maneb co-treated with Paraquat] results in increased expression of CDK5RAP2 mRNA] (PMID 23017109)
- MKLN1 mRNA alternative form affects the reaction [Paraquat results in increased expression of CDK8 protein] (PMID 38460002)
- [Maneb co-treated with Paraquat] results in increased expression of CDKN1A mRNA (PMID 23963992)
- Silymarin inhibits the reaction [[Maneb co-treated with Paraquat] results in increased expression of CDKN1A mRNA] (PMID 23963992)
- [Maneb co-treated with Paraquat] results in decreased expression of CDO1 mRNA (PMID 36117858)
- [Maneb co-treated with Paraquat] results in increased expression of CDS1 mRNA (PMID 36117858)
- [Paraquat co-treated with Maneb] affects the expression of CEBPD mRNA (PMID 22563483)
- [Maneb co-treated with Paraquat] results in decreased expression of CELF3 mRNA (PMID 36117858)
- [Maneb co-treated with Paraquat] results in decreased expression of CEND1 mRNA (PMID 36117858)
- [Maneb co-treated with Paraquat] results in decreased expression of CENPC1 mRNA (PMID 36117858)
- [Paraquat co-treated with Maneb] affects the expression of CEP290 mRNA (PMID 22563483)
- [Maneb co-treated with Paraquat] results in decreased expression of CEP295 mRNA (PMID 36117858)
- [Maneb co-treated with Paraquat] results in decreased expression of CERCAM mRNA (PMID 36117858)
- [Maneb co-treated with Paraquat] results in decreased expression of CHAF1A mRNA (PMID 36117858)
- [Maneb co-treated with Paraquat] results in decreased expression of CHGA mRNA (PMID 36117858)
- [Paraquat co-treated with Maneb] results in increased expression of CHIL3 mRNA (PMID 29568078, 32375810)
- [Maneb co-treated with Paraquat] results in decreased expression of CHPF2 mRNA (PMID 36117858)
- [Maneb co-treated with Paraquat] results in decreased expression of CHRDL1 mRNA (PMID 36117858)
- [LRRK2 protein mutant form co-treated with Maneb co-treated with Paraquat] results in decreased expression of CHRM2 mRNA (PMID 23017109)
- Nicotine inhibits the reaction [Paraquat results in decreased expression of [CHRNA6 protein binds to CHRNB2 protein]] (PMID 17227438)
- Paraquat results in decreased expression of [CHRNA6 protein binds to CHRNB2 protein] (PMID 17227438)
- [Paraquat co-treated with Maneb] results in increased phosphorylation of CHUK protein (PMID 29568078)
- Taurine inhibits the reaction [[Paraquat co-treated with Maneb] results in increased phosphorylation of CHUK protein] (PMID 29568078)
- [Maneb co-treated with Paraquat] results in decreased expression of CIART mRNA (PMID 36117858)
- [Paraquat co-treated with Maneb] results in decreased expression of CIRBP mRNA (PMID 18386188)
- [Maneb co-treated with Paraquat] results in decreased expression of CKMT1 mRNA (PMID 36117858)
- [Maneb co-treated with Paraquat] results in increased expression of CKS1B mRNA (PMID 36117858)
- [Maneb co-treated with Paraquat] results in decreased expression of CLCA1 mRNA (PMID 23963992)
- Silymarin inhibits the reaction [[Maneb co-treated with Paraquat] results in decreased expression of CLCA1 mRNA] (PMID 23963992)
- [Maneb co-treated with Paraquat] results in decreased expression of CLCN5 mRNA (PMID 36117858)
- [Maneb co-treated with Paraquat] results in increased expression of CLCN7 mRNA (PMID 36117858)
- [Maneb co-treated with Paraquat] results in decreased expression of CLDN12 mRNA (PMID 36117858)
- [Maneb co-treated with Paraquat] results in increased expression of CLEC16A mRNA (PMID 36117858)
- [Maneb co-treated with Paraquat] results in decreased expression of CLIP2 mRNA (PMID 36117858)
